Triethanolamine: biotransformation pathway (enviPath, EAWAG-BBD)

Over 1.2 billion pounds of triethanolamine are produced annually in the United States. Triethanolamine is widely used as an ingredient in emulsifiers, thickeners, wetting agents, detergents, and alkalinizing agents in cosmetic products; as a chemical intermediate for anionic and nonionic surfactants and surface active agents in household cleaning agents, textiles, herbicides, pharmaceutical ointments, and other products; as a vulcanization accelerator in the manufacture of rubber; and in many other industrial applications. The National Cancer Institute nominated triethanolamine for study because of its widespread use in cosmetics and other consumer products, its high potential for worker exposure due to its many industrial uses, and its potential for conversion to the carcinogen N-nitrosodiethanolamine. Triethanolamine is degraded by the enzyme triethanolamine lyase. A corronoid-dependent shifting of the terminal hydroxyl group to the subterminal carbon atom occurs to form an unstable intermediate that forms diethanolamine and releases acetaldehyde. It is believed that the diethanolamine formed by this reaction undergoes a similar degradation route to form ethanolamine. Ethanolamine ammonia-lyase degrades the ethanolamine to acetaldehyde and ammonia. A strictly anaerobic, gram-positive, rod-shaped bacterium, strain LuTria 3, was used to degrade the triethanolamine. Acetobacterium sp. LuTria 3 was enriched and isolated with triethanolamine as sole source of energy and carbon. The new isolate differs from other species of the genus described so far by its capacity to grow with triethanolamine and its inability to utilize ethylene glycol or fructose ([http://www.ncbi.nlm.nih.gov/pubmed/8085913|Frings et al., 1994]).